Organism: Mus musculus (Mouse)

Sub-pathway: (S)-lactate from pyruvate
Step 1 of 1: L-lactate dehydrogenase A chain, gene Ldha, UniProt P06151, EC 1.1.1.27, 1.1.1.-
  (S)-lactate + NAD(+) <=> pyruvate + NADH + H(+) [RHEA:23444]
  2-oxoglutarate + NADH + H(+) => (S)-2-hydroxyglutarate + NAD(+) [RHEA:57172]
  Location: Cytoplasm
  Evidence for the pathway: by similarity
Step 1 of 1: L-lactate dehydrogenase B chain, gene Ldhb, UniProt P16125, EC 1.1.1.27
  (S)-lactate + NAD(+) <=> pyruvate + NADH + H(+) [RHEA:23444]
  Location: Cytoplasm. Mitochondrion inner membrane; Peripheral membrane protein
  Evidence for the pathway: by similarity
Step 1 of 1: L-lactate dehydrogenase C chain, gene Ldhc, UniProt P00342, EC 1.1.1.27, 1.1.1.-
  (S)-lactate + NAD(+) <=> pyruvate + NADH + H(+) [RHEA:23444] PMID:18367675, PMID:40638696
  2-oxoglutarate + NADH + H(+) => (S)-2-hydroxyglutarate + NAD(+) [RHEA:57172] PMID:40638696
  Location: Cytoplasm. Cell projection, cilium, flagellum. Nucleus. Chromosome, centromere

Pathway: pyruvate fermentation to lactate (fermentation) in Mus musculus (Mouse).
